Pathway figure: Effect of PLCB1/CaM signaling pathway mediated by AT1R on the occurrence and development of hepatocellular carcinoma
Paper: Effect of PLC-β1/CaM signaling pathway mediated by AT1R on the occurrence and development of hepatocellular carcinoma. Zhou-wei Xu, et al. Cancer Cell Int. 2021;21:587. PMC8561349, F2

Caption: PLC-β1/CaM-related signal transduction involves in the regulation of biological activity of tumor cells
